CAX4 (SGD:S000003268)
Organism: Saccharomyces cerevisiae S288C
Type: Gene Ontology causal activity model

Annotated activities:
- CAX4 has dolichyldiphosphatase activity [direct assay: PMID 11504728]
- CAX4 acts in lipid biosynthetic process [mutant phenotype: PMID 11504728]
- CAX4 acts in protein N-linked glycosylation [mutant phenotype: PMID 10024662]
Other statements:
- CAX4 (located in endoplasmic reticulum membrane) [direct assay: PMID 11504728]
- CAX4 (located in endoplasmic reticulum) [high throughput direct assay: PMID 26928762]